Pathway figure: Cellular-mediated rejection
Paper: Xenotransplantation: Current Status in Preclinical Research. Tianyu Lu, et al. Front Immunol. 2019;10:3060. PMC6989439, F2
Text mining of the figure suggests these Homo sapiens genes: CD47, SIRPA, SLA, APC

Caption: Cellular-mediated rejection. (A) Natural killer (NK) cells-mediated rejection. Xenoantibodies bind to donor endothelial cells with their Fab portion. The Fc fraction of the antibody is recognized by FcRs located on the surface of NK cells, triggering the signaling cascade that leads to NK cell destruction. The release of lytic granules (marked as dark spots) leads to pig endothelial cells lysis. The activating NK cell receptors recognize their ligands on the donor cells and trigger lytic granule release. The inability of swine leukocyte antigen (SLA) class I to interact with human inhibitory NK-cell receptors makes porcine cells highly susceptible to human NK-cell-mediated lysis. (B) Macrophages-mediated rejection. Macrophages can be activated by cytokines [e.g., interferon gamma (IFN-γ)] that are produced by xenoreactive T cells contributing to the amplification of the T-cell response (not shown). Macrophage also can also be activated by signals mediated by the Fc receptor for IgG (FcγR) upon interaction with xenoreactive-antibody-coated porcine cells. Macrophages secrete proinflammatory cytokines [e.g., tumor necrosis factor alpha (TNF-α), interleukin (IL)-1, and IL-6) that augmented cytotoxicity of macrophages. (C) T-cell response in xenograft rejection. The direct pathway refers to the recognition of antigens presented by pig antigen-presenting cells (APCs) by recipient T cells. The T cell is activated by interaction between T-cell receptors (TCRs) and the SLA I and II peptide complexes. This interaction results in T-cell-mediated cytotoxicity that is directed against the xenograft vascular endothelium. The indirect pathway refers to the recognition of donor-derived peptides on recipient APCs by recipient T cells. The interaction between primate TCRs and major histocompatibility complex (MHC) and porcine peptide complexes leads to primate T-cell response, including cytokines production and induction of B-cell activation.
